MNXR159219: Lipid A disaccaride synthase

Reaction: Lipid A Disaccharide dode and decanoyl + UDP = 2 3 3 hydroxydode decanoyl beta D glucosaminyl 1 phosphate + UDP 2 3 3 hydroxydode decanoyl glucosamine
Not balanced or not checked.
Compounds:
- Lipid A Disaccharide dode and decanoyl (MNXM1093295; biggM:lipidAds_kt)
- UDP (MNXM1102128; chebi:58223), C9H11N2O12P2, charge -3, SMILES O=C1C=CN([C@@H]2O[C@H](COP(=O)([O-])OP(=O)([O-])[O-])[C@@H](O)[C@H]2O)C(=O)N1
- 2 3 3 hydroxydode decanoyl beta D glucosaminyl 1 phosphate (MNXM1093298; biggM:lipidX_kt)
- UDP 2 3 3 hydroxydode decanoyl glucosamine (MNXM1094333; biggM:u23dddcga)

The same reaction in each source database:
- BiGG LPADSS2_1 (Lipid A disaccaride synthase): H+ + UDP C9H11N2O12P2 + Lipid A Disaccharide  dode and decanoyl = 2 3 3 hydroxydode decanoyl  beta D glucosaminyl 1 phosphate + UDP 2 3 3 hydroxydode decanoyl glucosamine
